fatty acid β-oxidation III (unsaturated, odd number) (MetaCyc pathway)

1 reaction in ModelSEED biochemistry, ordered through shared intermediates.

1. CIS-DELTA3-ENOYL-COA <=> TRANS-D2-ENOYL-COA
  probable enoyl-CoA hydratase/isomerase, rxn19654; EC 5.3.3.8

Classes: Fatty Acid Degradation; Fatty Acid and Lipid Degradation; Degradation/Utilization/Assimilation

Contained in: fatty acid β-oxidation I